DHEA (made or released through Ubash3b)
Organism: Mus musculus

Receptors in cell-cell communication lists:
Esr1 (Estrogen receptor): listed by CellChatDB v2; DHEA signalling; non-protein signaling
Nr1i2 (Nuclear receptor subfamily 1 group I member 2): listed by CellChatDB v2; DHEA signalling; non-protein signaling
Ppara (Peroxisome proliferator-activated receptor alpha): listed by CellChatDB v2; DHEA signalling; non-protein signaling; PMID 18079279